Organism: Homo sapiens
Source: TRRUST v2
Content: regulatory links found by sentence-based text mining and checked by hand

Activated targets (1):
- ODC1 (ornithine decarboxylase 1): PMID 8262968

Targets, direction not stated (4):
- BRD7 (bromodomain containing 7): PMID 19111069
- FASLG (Fas ligand): PMID 10734130
- MYC (MYC proto-oncogene, bHLH transcription factor): PMID 9797456
- TERT (telomerase reverse transcriptase): PMID 12941894

Transcription factor: MAX (MYC associated transcriptional regulator X)
